Biotransformation rule bt0408: tri-substituted Amine N-oxide -> tertiary Amine (EAWAG-BBD)

Aerobic Likelihood: Neutral
EAWAG-BBD Reaction(s):
- N-Methylmorpholine-N-oxide (C[N+]1([O-])CCOCC1) + NADH + H+ => N-Methylmorpholine (CN1CCOCC1) + NAD+ + H2O; catalysed by trimethylamine-N-oxide reductase (EC 1.6.6.9); reference: Iobbi-Nivol C, Pommier J, Simala-Grant J, Mejean V, Giordano G. Biochim Biophys Acta (1996) 1294(1): 77-82.
- Trimethylamine N-oxide (C[N+](C)(C)[O-]) => Dimethylamine (CNC) + Formaldehyde (C=O); catalysed by trimethylamine N-oxide demethylase (EC 4.1.2.32); rule bt0063: primary Amine to Aldehyde or Ketone; reference: Lin JK, Hurng DC. Food Chem Toxicol (1989) 27(9): 613-8.
Comments:
Based on EC 1.6.6.9.
Enzymes whose known reactions match this rule in silico (enviLink): trimethylamine-N-oxide reductase (EC 1.7.2.3).